Curated chemical-gene interactions, Comparative Toxicogenomics Database
Organism: Mus musculus

The compound results in increased expression of protein:
- Pecam1 (PMID 30028964)

Interactions in context:
- Semaxinib inhibits the reaction [the compound results in increased expression of PECAM1 protein] (PMID 30028964)

Effects on cell and tissue processes:
- the compound results in increased cell growth, in Skin, Cell Line, Tumor (PMID 30028964)
- Semaxinib inhibits the reaction [the compound results in increased cell growth], in Skin, Cell Line, Tumor (PMID 30028964)

Compound: Roxarsone (MeSH D012406)
